# Syndromic disorder with short stature
KEGG disease H02481
Category: Congenital malformation

Short stature is one of the major components of many dysmorphic syndromes. Growth failure may be due to a wide variety of mechanisms, either related to the growth hormone (GH) or to underlying unknown pathologies. Several underlying genetic causes of these disorders have been identified.

Genes:
* (SAMS) GSC (goosecoid homeobox)
* (SBIDDS) PRMT7 (protein arginine methyltransferase 7)
* (SIMHA) ZNF407 (zinc finger protein 407)
* (SOFT) POC1A (POC1 centriolar protein A)
* (SOFM) POLR3GL (RNA polymerase III subunit GL)
* (SOPH) NBAS (NBAS subunit of NRZ tethering complex)
* (SSASKS) SLC10A7 (solute carrier family 10 member 7)
* (SSFSC1) BMP2 (bone morphogenetic protein 2)
* (SSFSC2) SCUBE3 (signal peptide, CUB domain and EGF like domain containing 3)

Subgroups:
* Short stature, auditory canal atresia, mandibular hypoplasia, skeletal abnormalities (SAMS)
* Short stature, brachydactyly, intellectual developmental disability, and seizures (SBIDDS)
* Short stature, impaired intellectual development, microcephaly, hypotonia, and ocular anomalies (SIMHA)
* Short stature, onychodysplasia, facial dysmorphism, and hypotrichosis (SOFT)
* Short stature, oligodontia, dysmorphic facies, and motor delay (SOFM)
* Short stature, optic nerve atrophy, and Pelger-Huet anomaly (SOPH)
* Short stature, amelogenesis imperfecta, and skeletal dysplasia with scoliosis (SSASKS)
* Short stature, facial dysmorphism, and skeletal anomalies with cardiac anomalies (SSFSC)

Classification:
* Human diseases in ICD-11 classification > 20 Developmental anomalies > Multiple developmental anomalies or syndromes > LD2F  Syndromes with multiple structural anomalies, without predominant body system involvement

Cross-references:
* ICD-11: LD2F.1Y
* OMIM: 602471 617157 619557 616541 614813 619234 614800 618363 617877 619184

References:
* Siklar Z and Berberoglu M. Syndromic disorders with short stature. J Clin Res Pediatr Endocrinol 6:1-8 (2014) doi:10.4274/Jcrpe.1149
* Parry DA et al. SAMS, a syndrome of short stature, auditory-canal atresia, mandibular hypoplasia, and skeletal abnormalities is a unique neurocristopathy caused by mutations in Goosecoid. Am J Hum Genet 93:1135-42 (2013) PMID:24290375 [SAMS]
* Kernohan KD et al. Loss of the arginine methyltranserase PRMT7 causes syndromic intellectual disability with microcephaly and brachydactyly. Clin Genet 91:708-716 (2017) PMID:27718516 [SBIDDS]
* Kambouris M et al. Mutations in zinc finger 407 [ZNF407] cause a unique autosomal recessive cognitive impairment syndrome. Orphanet J Rare Dis 9:80 (2014) PMID:24907849 [SIMHA]
* Shaheen R et al. POC1A truncation mutation causes a ciliopathy in humans characterized by primordial dwarfism. Am J Hum Genet 91:330-6 (2012) PMID:22840364 [SOFT]
* Terhal PA et al. Biallelic variants in POLR3GL cause endosteal hyperostosis and oligodontia. Eur J Hum Genet 28:31-39 (2020) PMID:31089205 [SOFM]
* Maksimova N et al. Neuroblastoma amplified sequence gene is associated with a novel short stature syndrome characterised by optic nerve atrophy and Pelger-Huet anomaly. J Med Genet 47:538-48 (2010) PMID:20577004 [SOPH]
* Ashikov A et al. Integrating glycomics and genomics uncovers SLC10A7 as essential factor for bone mineralization by regulating post-Golgi protein transport and glycosylation. Hum Mol Genet 27:3029-3045 (2018) PMID:29878199 [SSASKS]
* Tan TY et al. Monoallelic BMP2 Variants Predicted to Result in Haploinsufficiency Cause Craniofacial, Skeletal, and Cardiac Features Overlapping Those of 20p12 Deletions. Am J Hum Genet 101:985-994 (2017) PMID:29198724 [SSFSC1]
* Lin YC et al. SCUBE3 loss-of-function causes a recognizable recessive developmental disorder due to defective bone morphogenetic protein signaling. Am J Hum Genet 108:115-133 (2021) PMID:33308444 [SSFSC2]
